Cystine
Rattus norvegicus, Comparative Toxicogenomics Database, MeSH D003553

Effects on cell and tissue processes:
- [Benzo(a)pyrene affects amino acid metabolic process] which results in increased abundance of Cystine, in Lung (PMID 36736873)
- [daidzein affects amino acid metabolic process] which results in decreased abundance of Cystine, in Plasma (PMID 39954026)
- Cystine deficiency results in increased cell death, in PC12 Cells (PMID 9178660)
- Cystine deficiency results in increased cell death, in Hippocampus, Neurons, Cells, Cultured (PMID 2576375)
- Cystine results in decreased cell death, in Cerebral Cortex, Neurons, Cells, Cultured (PMID 19852698)
- Cystine inhibits the reaction [Flutamide results in increased positive regulation of cell death], in Hepatocytes, Cells, Cultured (PMID 8014883)
